Organism: Mus musculus
Source: CORUM 5.0

Subunits:
1. Adam1a
2. Adam2

Complex: Fertilin complex (Adam1a, Adam2)